Isopentenyl diphosphate biosynthesis via DXP pathway in Trichlorobacter lovleyi (strain ATCC BAA-1151 / DSM 17278 / SZ) (Geobacter lovleyi)

Class: Isoprenoid biosynthesis

Sub-pathway: isopentenyl diphosphate from 1-deoxy-D-xylulose 5-phosphate
Step 1 of 6: 1-deoxy-D-xylulose 5-phosphate reductoisomerase, gene dxr (Glov_2714), UniProt B3E7B0, EC 1.1.1.267
  1-deoxy-D-xylulose 5-phosphate + NADPH + H(+) => 2-C-methyl-D-erythritol 4-phosphate + NADP(+) [RHEA:13717]
  Cofactors: Mg(2+), Mn(2+)
  Function: Catalyzes the NADPH-dependent rearrangement and reduction of 1-deoxy-D-xylulose-5-phosphate (DXP) to 2-C-methyl-D-erythritol 4-phosphate (MEP).
  Evidence for the pathway: by sequence model
Step 4 of 6: 2-C-methyl-D-erythritol 2,4-cyclodiphosphate synthase, gene ispF (Glov_3480), UniProt B3E280, EC 4.6.1.12
  4-CDP-2-C-methyl-D-erythritol 2-phosphate = 2-C-methyl-D-erythritol 2,4-cyclic diphosphate + CMP [RHEA:23864]
  Cofactors: a divalent metal cation
  Evidence for the pathway: by sequence model
Step 6 of 6: 4-hydroxy-3-methylbut-2-enyl diphosphate reductase, gene ispH (Glov_2146), UniProt B3E441, EC 1.17.7.4
  isopentenyl diphosphate + 2 oxidized [2Fe-2S]-[ferredoxin] + H2O = (2E)-4-hydroxy-3-methylbut-2-enyl diphosphate + 2 reduced [2Fe-2S]-[ferredoxin] + 2 H(+) [RHEA:24488]
  dimethylallyl diphosphate + 2 oxidized [2Fe-2S]-[ferredoxin] + H2O = (2E)-4-hydroxy-3-methylbut-2-enyl diphosphate + 2 reduced [2Fe-2S]-[ferredoxin] + 2 H(+) [RHEA:24825]
  Cofactors: [4Fe-4S] cluster
  Evidence for the pathway: by sequence model
